# JAM3
Organism: Homo sapiens
Protein name: Junctional adhesion molecule C

Ligands in cell-cell communication lists:
JAM2 (Junctional adhesion molecule B): listed by Baccin 2019 (via LIANA), CellCall (via LIANA), CellChatDB (via LIANA), CellChatDB v2, CellPhoneDB v5, Cellinker (via LIANA), ConnectomeDB2025, ICELLNET v2, NicheNet v1, NicheNet v2, connectomeDB2020; JAM signalling; cell-cell contact; Adhesion by JAM; adhesion-adhesion; Cell adhesion; plasma membrane ligand; PMID 11590146, 16093349, 12070135, 24357068
JAM3 (Junctional adhesion molecule C): listed by CellChatDB v2, CellPhoneDB v5, ConnectomeDB2025, ICELLNET v2, NicheNet v1, NicheNet v2; JAM signalling; cell-cell contact; KEGG: hsa04514; Adhesion by JAM; adhesion-adhesion; Cell adhesion; PMID 16118203
F11R (Junctional adhesion molecule A): listed by CellCall (via LIANA), CellChatDB (via LIANA), NicheNet v1, NicheNet v2
MXRA8 (Matrix remodeling-associated protein 8): listed by Cellinker (via LIANA), NicheNet v2
ITGA4 (Integrin alpha-4): listed by NicheNet v1; predicted
ITGAM (Integrin alpha-M): listed by NicheNet v1; most lists have ligand and receptor the other way round; predicted
ITGB1 (Integrin beta-1): listed by NicheNet v1; most lists have ligand and receptor the other way round; predicted
ITGB2 (Integrin beta-2): listed by NicheNet v1; most lists have ligand and receptor the other way round; predicted
PARD3 (Partitioning defective 3 homolog): listed by Cellinker (via LIANA)
TJP1 (Tight junction protein 1): listed by Cellinker (via LIANA)